Pathway figure: Simplified scheme of the putative biosynthetic pathway of five methyl-inositols, based on previously reported results and data from the present study
Paper: Biosynthesis of quebrachitol, a transportable photosynthate, in Litchi chinensis. Zi-Chen Wu, et al. J Exp Bot. 2018 Mar 16;69(7):1649-1661. PMC5889025, F8
